Apela (MGI:MGI:3642370)
GO-CAM causal activity model. Organism: Mus musculus.

Annotated activities:
- Apela acts causally upstream of or within regulation of blood pressure [mutant phenotype: PMID 32829380]